# hsa-miR-6761-3p

Organism: Homo sapiens
Source: miRTarBase
Content: experimentally tested microRNA to target interactions; genes are those of the organism named

Weak evidence from HITS-CLIP, PMID 23313552 (1):
TPM1

Weak evidence from HITS-CLIP, PMID 23706177 (1):
RNF40

Weak evidence from HITS-CLIP, PMID 23824327 (2):
ARL5C, NOTCH1

Weak evidence from PAR-CLIP, PMID 20371350 (1):
VWA5A

Weak evidence from PAR-CLIP, PMID 27292025 (2):
NFIX, POFUT2
